Dimethylphosphinate degradation pathway (EAWAG Biocatalysis/Biodegradation Database)

Dimethylphosphinate has been shown to be decomposed to methylphosphonate, and further to phosphate, by a carbon-phosphorus lyase expressed in Agrobacterium radiobacter (Wackett et al., 1987).
Organisms known to start this pathway: Agrobacterium radiobacter.

Reactions in order from the starting compound:
1. Dimethylphosphinate (CP(C)([O-])=O) + H2O => Methylphosphonate (CP([O-])([O-])=O) + CH4; catalysed by C-P lyase (EC 4.99.1.-); rule bt0147: Dimethylphosphinate to Methylphosphonate; reference: Wackett LP, Shames SL, Venditti CP, Walsh CT. J Bacteriol (1987) 169(2): 710-7.
2. Methylphosphonate (CP([O-])([O-])=O) + H2O => Phosphate ([O-]P([O-])([O-])=O) + CH4; catalysed by C-P lyase (EC 4.99.1.-); rule bt0147: Alkylphosphonate to R-CH3 + Phosphate; reference: Wackett LP, Shames SL, Venditti CP, Walsh CT. J Bacteriol (1987) 169(2): 710-7.

Text map:
                  Dimethylphosphinate (DMP)
                  Agrobacterium radiobacter
                              |
                              |
                              | carbon-phosphorus lyase
                              |
                              |
                              v
                      Methylphosphonate
                              |
                              |
                              | carbon-phosphorus lyase
                              |
		              |
                              v
                          Phosphate